HOXD9 (homeobox D9)
Homo sapiens, CollecTRI2

Regulator class: DNA-binding transcription factor
Content: signed links from curated resources and from text mining of abstracts (ExTRI2); counts in brackets are statements of an increase or a decrease

Activated targets (15):
- HOXD9 (homeobox D9): TRRUST; PMID 7926763
- MELTF (melanotransferrin): ExTRI2 (2 up, 0 down); PMID 34572841, 31477279
- HOXC5 (homeobox C5): ExTRI2; PMID 1346761
- HOXB1 (homeobox B1): ExTRI2; PMID 9774637
- FGF2 (fibroblast growth factor 2): ExTRI2 (2 up, 0 down); PMID 11352232
- SCNN1A (sodium channel epithelial 1 subunit alpha): ExTRI2 (3 up, 0 down); PMID 34558641
- ZEB1 (zinc finger E-box binding homeobox 1): ExTRI2; PMID 26514226
- CD274 (CD274 molecule): ExTRI2 (2 up, 0 down); PMID 36907878
- SNAI1 (snail family transcriptional repressor 1): ExTRI2; PMID 33428601
- FOS (Fos proto-oncogene, AP-1 transcription factor subunit): ExTRI2 (2 up, 0 down); PMID 11352232
- RUFY3 (RUN and FYVE domain containing 3): ExTRI2 (2 up, 0 down); PMID 31547840
- ANGPT2 (angiopoietin 2): ExTRI2 (4 up, 0 down); PMID 36907878
- PFKFB3 (6-phosphofructo-2-kinase/fructose-2,6-biphosphatase 3): ExTRI2 (2 up, 0 down); PMID 37004946
- HMCN1 (hemicentin 1): ExTRI2 (2 up, 0 down); PMID 32414224
- PCNA (proliferating cell nuclear antigen): ExTRI2; PMID 34572841

Repressed targets (1):
- TP53 (tumor protein p53): ExTRI2; PMID 31477279

Targets with no sign in the literature, given a positive sign by the database's default rules (6):
- NFKB1 (nuclear factor kappa B subunit 1): ExTRI2; PMID 34572841
- PAK1 (p21 (RAC1) activated kinase 1): ExTRI2; PMID 37225681
- PABPC1 (poly(A) binding protein cytoplasmic 1): ExTRI2; PMID 37225681
- CDH1 (cadherin 1): TFactS
- COL2A1 (collagen type II alpha 1 chain): ExTRI2; PMID 34288810
- SOX9 (SRY-box transcription factor 9): ExTRI2; PMID 34288810
